# GDP
KEGG compound C00035
Also called: Guanosine 5'-diphosphate; Guanosine diphosphate

Properties:
* Formula: C10H15N5O11P2
* Exact mass: 443.0243
* Mol weight: 443.20

Reactions:
* GDP + H2O <=> GMP + Orthophosphate (R00328, EC 3.6.1.42, 3.6.1.5)
* ATP + GDP <=> ADP + GTP (R00330, EC 2.7.4.6)
* ATP + GMP <=> ADP + GDP (R00332, EC 2.7.4.8)
* GTP + H2O <=> GDP + Orthophosphate (R00335, EC 3.6.1.5, 3.6.5.1)
* Guanosine 3',5'-bis(diphosphate) + H2O <=> GDP + Diphosphate (R00336, EC 3.1.7.2)
* GDP-glucose + H2O <=> GDP + D-Glucose (R00337, EC 3.2.1.42)
* GTP + Carboxylate + CoA <=> GDP + Orthophosphate + Acyl-CoA (R00394, EC 6.2.1.10)
* GTP + Pyruvate <=> GDP + Phosphoenolpyruvate (R00430, EC 2.7.1.40)
* GTP + Oxaloacetate <=> GDP + Phosphoenolpyruvate + CO2 (R00431, EC 4.1.1.32)
* GTP + Succinate + CoA <=> GDP + Orthophosphate + Succinyl-CoA (R00432, EC 6.2.1.4)
* RNA + Orthophosphate <=> RNA + GDP (R00439, EC 2.7.7.8)
* GTP + Cytidine <=> GDP + CMP (R00517, EC 2.7.1.48)
* GDP + D-Mannose 1-phosphate <=> Orthophosphate + GDP-mannose (R00883, EC 2.7.7.22)
* GDP-mannose + Mannan(n) <=> GDP + Mannan(n+1) (R00887, EC 2.4.1.-)
* GDP-mannose + 1,4-beta-D-Mannan <=> GDP + 1,4-beta-D-Mannan (R00890, EC 2.4.1.-)
* GTP + Uridine <=> GDP + UMP (R00968, EC 2.7.1.48)
* GDP-mannose + Dolichyl phosphate <=> GDP + Dolichyl phosphate D-mannose (R01009, EC 2.4.1.83)
* GTP + IMP + L-Aspartate <=> GDP + Orthophosphate + N6-(1,2-Dicarboxyethyl)-AMP (R01135, EC 6.3.4.4)
* GTP + 3-Phospho-D-glycerate <=> GDP + 3-Phospho-D-glyceroyl phosphate (R01517, EC 2.7.2.10)
* dGDP + Thioredoxin disulfide + H2O <=> GDP + Thioredoxin (R02019, EC 1.17.4.1)
* GDP-glucose + D-Glucose 6-phosphate <=> GDP + alpha,alpha'-Trehalose 6-phosphate (R02168, EC 2.4.1.36)
* GTP + Itaconate + CoA <=> GDP + Orthophosphate + Itaconyl-CoA (R02405, EC 6.2.1.4)
* GDP + Cellulose <=> GDP-glucose + Cellulose (R02890, EC 2.4.1.29)
* GDP-D-mannuronate + (Alginate)n <=> GDP + (Alginate)n (R03129, EC 2.4.1.33)
* GTP + L-Hydroxylysine <=> GDP + 5-Phosphooxy-L-lysine (R03378, EC 2.7.1.81)
* GDP-L-fucose + beta-D-Galactosyl-(1->4)-N-acetyl-beta-D-glucosaminyl-R <=> GDP + beta-D-Galactosyl-(1->4)-[alpha-L-fucosyl-(1->3)]-N-acetyl-D-glucosaminyl-R (R03519, EC 2.4.1.152)
* GDP-mannose + Heteroglycan <=> GDP + 2-alpha-D-Mannosylheteroglycan (R03768, EC 2.4.1.48)
* GDP-mannose + Heteroglycan <=> GDP + 3-alpha-D-Mannosylheteroglycan (R03769, EC 2.4.1.48)
* GDP-mannose + Glucomannan <=> GDP + Glucomannan longer by one mannose unit (R03829, EC 2.4.1.32)
* GDP-L-fucose + beta-D-Galactosyl-R <=> GDP + alpha-L-Fucosyl-1,2-beta-D-galactoside (R04081, EC 2.4.1.69)
* GDP-mannose + Queuosine in tRNA(Asp) <=> GDP + O-4''-alpha-D-Mannosylqueuosine in tRNA(Asp) (R04082, EC 2.4.1.110)
* GDP-mannose + N,N'-Diacetylchitobiosyldiphosphodolichol <=> GDP + alpha-D-Mannosylchitobiosyldiphosphodolichol (R04331, EC 2.4.1.-)
* GDP-mannose + N,N'-Diacetylchitobiosyldiphosphodolichol <=> GDP + beta-D-Mannosyldiacetylchitobiosyldiphosphodolichol (R04502, EC 2.4.1.142)
* GDP-L-fucose + 1,3-beta-D-Galactosyl-N-acetyl-D-glucosaminyl-R <=> GDP + 1,3-beta-D-Galactosyl-(alpha-1,4-L-fucosyl)-N-acetyl-D-glucosaminyl-R (R04553, EC 2.4.1.65)
* 1,3-beta-D-Galactosyl-N-acetyl-D-glucosaminyl-1,3-beta-D-galactosyl-1,4-D-glucosylceramide + GDP-L-fucose <=> Fuc-alpha1->2Gal-beta1->3GlcNAc-beta1->3Gal-beta1->4Glc-beta1-1'Cer + GDP (R04646)
* GDP-mannose + beta-D-Mannosyldiacetylchitobiosyldiphosphodolichol <=> GDP + alpha-D-Mannosyl-beta-D-mannosyl-diacetylchitobiosyldiphosphodolichol (R05002, EC 2.4.1.132)
* Ceramidepentasaccharide + GDP-L-fucose <=> Type A glycolipid + GDP (R05106)
* GDP-mannose + 3-Phospho-D-glycerate <=> GDP + 2-(alpha-D-Mannosyl)-3-phosphoglycerate (R05768, EC 2.4.1.217)
* Adenosyl cobinamide + GTP <=> Adenosyl cobinamide phosphate + GDP (R06558, EC 2.7.1.156)
* GDP-mannose + di-trans,poly-cis-Undecaprenyl phosphate <=> GDP + D-Mannosyl-1-phosphoundecaprenol (R07257, EC 2.4.1.54)
* GDP-D-mannuronate + (beta-D-Mannuronate)n <=> (beta-D-Mannuronate)n + GDP (R08692, EC 2.4.1.33)
* alpha-L-Rhamnosyl-(1->3)-alpha-D-galactosyl-diphosphoundecaprenol + GDP-mannose <=> alpha-D-Mannosyl-(1->4)-alpha-L-rhamnosyl-(1->3)-alpha-D-galactosyl-diphosphoundecaprenol + GDP (R08858, EC 2.4.1.-)
* GDP-mannose + D-Fructose 6-phosphate <=> GDP + beta-D-Fructofuranosyl-alpha-D-mannopyranoside 6F-phosphate (R08947, EC 2.4.1.246)
* Coenzyme F420-0 + GTP + L-Glutamate <=> Coenzyme F420-1 + GDP + Orthophosphate (R09399, EC 6.3.2.31)
* Coenzyme F420-1 + GTP + L-Glutamate <=> Coenzyme F420 + GDP + Orthophosphate (R09400, EC 6.3.2.34)
* GDP-mannose + D-Glycerate <=> GDP + 2-O-(alpha-D-Mannosyl)-D-glycerate (R09666, EC 2.4.1.269)
* GDP-mannose + 2-O-(alpha-D-Glucopyranosyl)-3-phospho-D-glycerate <=> GDP + 2-O-[2-O-(alpha-D-Mannopyranosyl)-alpha-D-glucopyranosyl]-3-phospho-D-glycerate (R09667, EC 2.4.1.270)
* GDP-mannose + D-Glc-beta-(1->4)-Glc-alpha-1-diphospho-ditrans,octacis-undecaprenol <=> GDP + D-Man-alpha-(1->3)-D-Glc-beta-(1->4)-D-Glc-alpha-1-diphospho-ditrans,octacis-undecaprenol (R09733, EC 2.4.1.252)
* GDP-mannose + D-GlcA-beta-(1->2)-D-Man-alpha-(1->3)-D-Glc-beta-(1->4)-D-Glc-alpha-1-diphospho-ditrans,octacis-undecaprenol <=> GDP + D-Man-beta-(1->4)-GlcA-beta-(1->2)-D-Man-alpha-(1->3)-D-Glc-beta-(1->4)-D-Glc-alpha-1-diphospho-ditrans,octacis-undecaprenol (R09734, EC 2.4.1.251)
* GDP-glucose + Orthophosphate <=> D-Glucose 1-phosphate + GDP (R09752, EC 2.7.7.78)
* GDP-L-fucose + beta-D-Gal-(1->3)-alpha-D-GalNAc-(1->3)-alpha-D-GalNAc-diphospho-ditrans,octacis-undecaprenol <=> GDP + alpha-L-Fuc-(1->2)-beta-D-Gal-(1->3)-alpha-D-GalNAc-(1->3)-alpha-D-GalNAc-diphospho-ditrans,octacis-undecaprenol (R10439, EC 2.4.1.308)
* 5'-Triphospho-[mRNA] + GDP <=> Diphosphate + G(5')pppPur-mRNA (R11203, EC 2.7.7.88)
* GTP + Gentamicin C <=> GDP + Gentamicin C 2''-phosphate (R11229, EC 2.7.1.190)
* GDP-valienol + Validamine 7-phosphate <=> Validoxylamine A 7'-phosphate + GDP (R11497, EC 2.5.1.135)
* GDP-L-fucose + beta-D-Galactosyl-(1->4)-N-acetyl-beta-D-glucosaminyl-R <=> GDP + alpha-L-Fucosyl-(1->2)-beta-D-galactosyl-(1->4)-N-acetyl-beta-D-glucosaminyl-R (R11601, EC 2.4.1.344)
* GDP-mannose + 1-Phosphatidyl-D-myo-inositol <=> GDP + 2-O-(alpha-D-Mannosyl)-1-phosphatidyl-1D-myo-inositol (R11702, EC 2.4.1.345)
* GDP-mannose + 2-O-(alpha-D-Mannosyl)-1-phosphatidyl-1D-myo-inositol <=> GDP + 2,6-Di-O-alpha-D-mannosyl-1-phosphatidyl-1D-myo-inositol (R11703, EC 2.4.1.346)
* GDP-mannose + 2-O-(6-O-Acyl-alpha-D-mannosyl)-1-phosphatidyl-1D-myo-inositol <=> GDP + 2-O-(6-O-Acyl-alpha-D-mannosyl)-6-O-alpha-D-mannosyl-1-phosphatidyl-1D-myo-inositol (R11704, EC 2.4.1.346)
* GDP-mannose + N-Acetyl-D-glucosaminyldiphosphoundecaprenol <=> GDP + alpha-D-Mannosyl-(1->3)-N-acetyl-alpha-D-glucosaminyl-diphospho-ditrans,octacis-undecaprenol (R11937, EC 2.4.1.348)
* 2 GDP-mannose + alpha-D-Mannosyl-(1->3)-N-acetyl-alpha-D-glucosaminyl-diphospho-ditrans,octacis-undecaprenol <=> 2 GDP + alpha-D-Mannosyl-(1->3)-alpha-D-mannosyl-(1->3)-alpha-D-mannosyl-(1->3)-N-acetyl-alpha-D-glucosaminyl-diphospho-ditrans,octacis-undecaprenol (R11938, EC 2.4.1.349)
* GDP-6-deoxy-alpha-D-altrose + Sordaricin <=> 4'-O-Demethylsordarin + GDP (R12012, EC 2.4.1.353)
* 2 GDP-mannose + Bis(myo-inositol) 1,3'-phosphate <=> 2 GDP + 2-O-(beta-D-Mannosyl-(1->2)-beta-D-mannosyl)-bis(myo-inositol) 1,3'-phosphate (R12338, EC 2.4.1.361)
* GDP-mannose + Bis(myo-inositol) 1,3'-phosphate <=> GDP + 2-O-(beta-D-Mannosyl)-bis(myo-inositol) 1,3'-phosphate (R12339, EC 2.4.1.361)
* GDP-mannose + 2-O-(beta-D-Mannosyl)-bis(myo-inositol) 1,3'-phosphate <=> GDP + 2-O-(beta-D-Mannosyl-(1->2)-beta-D-mannosyl)-bis(myo-inositol) 1,3'-phosphate (R12340, EC 2.4.1.361)
* GDP-mannose + Very-long-chain inositol phospho-(2'R)-2'-hydroxyphytoceramide <=> Very-long-chain mannosylinositol phospho-(2'R)-2'-hydroxyphytoceramide + GDP (R12472, EC 2.4.1.370)
* 2 GDP-mannose + [alpha-D-Man-(1->3)-alpha-D-Man-(1->3)-alpha-D-Man-(1->2)-alpha-D-Man-(1->2)]n-alpha-D-Man-(1->3)-alpha-D-Man-(1->3)-alpha-D-Man-(1->3)-alpha-D-GlcNAc-diphospho-ditrans,octacis-undecaprenol <=> 2 GDP + alpha-D-Man-(1->2)-alpha-D-Man-(1->2)-[alpha-D-Man-(1->3)-alpha-D-Man-(1->3)-alpha-D-Man-(1->2)-alpha-D-Man-(1->2)]n-alpha-D-Man-(1->3)-alpha-D-Man-(1->3)-alpha-D-Man-(1->3)-alpha-D-GlcNAc-diphospho-ditrans,octacis-undecaprenol (R12525, EC 2.4.1.371)
* 2 GDP-mannose + alpha-D-Man-(1->2)-alpha-D-Man-(1->2)-[alpha-D-Man-(1->3)-alpha-D-Man-(1->3)-alpha-D-Man-(1->2)-alpha-D-Man-(1->2)]n-alpha-D-Man-(1->3)-alpha-D-Man-(1->3)-alpha-D-Man-(1->3)-alpha-D-GlcNAc-diphospho-ditrans,octacis-undecaprenol <=> 2 GDP + [alpha-D-Man-(1->3)-alpha-D-Man-(1->3)-alpha-D-Man-(1->2)-alpha-D-Man-(1->2)]n-alpha-D-Man-(1->3)-alpha-D-Man-(1->3)-alpha-D-Man-(1->3)-alpha-D-GlcNAc-diphospho-ditrans,octacis-undecaprenol (R12526, EC 2.4.1.371)
* GDP-mannose + 1,2-beta-Oligomannan(n) <=> GDP + 1,2-beta-Oligomannan(n+1) (R12529, EC 2.4.1.374)
* GTP + Dephospho-CoA <=> GDP + CoA (R12608, EC 2.7.1.237, 2.7.1.-)
* GTP + Polyphosphate <=> GDP + Polyphosphate (R12747, EC 2.7.4.34)

Pathways:
* Purine metabolism (map00230)
* Metabolic pathways (map01100)
* Nucleotide metabolism (map01232)
* Ras signaling pathway (map04014)
* Rap1 signaling pathway (map04015)
* Mitophagy - animal (map04137)
* Autophagy - animal (map04140)
* Endocytosis (map04144)
* Integrated stress response (ISR) signaling pathway (map04156)

Modules:
* Guanine ribonucleotide biosynthesis, IMP => GDP,GTP (M00050)
* Deoxyribonucleotide biosynthesis, ADP/GDP/CDP/UDP => dATP/dGTP/dCTP/dUTP (M00053)

Classification:
* Compounds with biological roles > Nucleic acids > Nucleotides > Ribonucleotides

Comment:
* Same as: G10620

Cross-references:
* CAS: 146-91-8
* PubChem: 3337
* ChEBI: 17552
* PDB-CCD: GDP[PDBj]
* NIKKAJI: J40.056D
